Pathway figure: Hu-Zhang-Qing-Mai-Yin Inhibits Proliferation of Human Retinal Capillary Endothelial Cells Exposed to High Glucose
Paper: Hu-Zhang-Qing-Mai-Yin Inhibits Proliferation of Human Retinal Capillary Endothelial Cells Exposed to High Glucose. Yuan-Yuan Yu, et al. Front Pharmacol. 2021;12:732655. PMC8377758, F8
Automatic matches of the figure's words to Homo sapiens gene names (unchecked): CRK, MAPK14, MAPK1, AIMP2, GRAP2, AHSA1, POLDIP2, MAPK11, MAPK12, MAPK13, BCL2, NFKB1

Caption: The mechanism of the inhibitory effect of HZQMY in HRCECs. HZQMY regulated ROS/P38 signaling pathway, and then inhibited the expression of BCL-2 and BCL-XL. What’s more, HZQMY also inhibited NF-κB signaling pathway to induce mitochondrial apoptosis.
